# TYRP1 deficiency
KEGG variant 7306v1, Homo sapiens
Type: Loss of function
Gene: TYRP1  5,6-dihydroxyindole-2-carboxylic acid oxidase precursor

## Variations
mutations; OmimVar: 115501

## Networks
Dopamine and serotonin metabolism (nt06028)
Lysosome biogenesis (nt06550)

## Diseases
Oculocutaneous albinism (H00168)

## References
Rooryck C et al. Oculocutaneous albinism with TYRP1 gene mutations in a Caucasian patient. Pigment Cell Res 19:239-42 (2006) PMID:16704458
